SMIM43 (Homo sapiens): relations recorded in Comparative Toxicogenomics Database
Pathway Commons computed the links between genes from records about chemicals. Many just mean that two genes share a chemical or a treatment in the cited papers.

SMIM43 has its expression controlled by NOG [PMID 27188386].
SMIM43 is affected by 17beta-estradiol [PMID 22574217]; Dasatinib [PMID 20579391]; benzo[a]pyrene diol epoxide I [PMID 20382639]; bisphenol A [PMID 33476716]; dorsomorphin [PMID 27188386]; entinostat [PMID 26272509, 27188386]; exemestane [PMID 17254854]; methylmercury chloride [PMID 28001369]; trichostatin A [PMID 24935251]; valproic acid [PMID 25979313, 28001369, 29154799].